A compound

[Properties]
- Formula: C5H5N5S
- Exact mass: 167.0266
- Mol weight: 167.19

[Reactions]
- this compound + 5-Phospho-alpha-D-ribose 1-diphosphate <=> 6-Thioguanosine monophosphate + Diphosphate (R08245, EC 2.4.2.8)

[Pathways]
- Drug metabolism - other enzymes (map00983)

The compound described above: Thioguanine
KEGG compound C07648

[Comment]
- Same as: D08603

[Cross-references]
- CAS: 154-42-7
- PubChem: 9850
- KNApSAcK: C00018807
- PDB-CCD: DX4[PDBj]
- NIKKAJI: J21.274A
